CD28 dependent Vav1 pathway

Organism: Homo sapiens
Source: Reactome R-HSA-389359

CD28 binds to several intracellular signaling proteins, including PI3 kinase, Grb2, Gads, and ITK, which are crucial for amplifying the T cell activation signal initiated by the T-cell receptor (TCR). Grb2, in particular, works in tandem with Vav1 to enhance the activation of NFAT and AP-1 transcription factors, critical regulators of gene expression during T cell activation. CD28 costimulation significantly extends the duration and intensity of Vav1 phosphorylation and its localization at the plasma membrane compared to TCR activation alone, indicating that CD28 provides a sustained signal that enhances T cell responsiveness (Hehner et al. 2000).
Vav1 plays a pivotal role in transducing signals from both TCR and CD28 to multiple downstream pathways, with a direct impact on cytoskeletal rearrangements. Upon activation, Vav1 triggers the small GTPases Rac1 and Cdc42, which lead to the activation of mitogen-activated protein kinases (MAPKs) like JNK and p38. In the context of CD28 signaling, these pathways are essential for regulating the expression of cytokines and promoting T cell proliferation and survival (Laura Inés Salazar-Fontana et al. 2003).
Additionally, Vav1's involvement in CD28 costimulation is critical for several other cellular processes, including calcium flux, ERK MAPK activation, NF-κB signaling, and the inside-out activation of the integrin LFA-1. This enhances T cell adhesion, clustering, and polarization, ultimately contributing to more effective immune responses. Thus, CD28 costimulation ensures that Vav1-mediated signals are robustly sustained, promoting optimal T cell activation and function (Hehner et al. 2000).
References, PMID: 10849438, 15886116, 12670394, 12928366

Parent pathway: CD28 co-stimulation

Steps in order:

1. Grb2 binds CD28
Inputs: phospho CD28:B7-1/B7-2 [plasma membrane] + GRB2-1 [cytosol]
Outputs: CD28:Grb2 [plasma membrane]
CD28 binds to several signaling proteins, including Grb2, through its Src homology domains. The phosphorylated YMNM motif in CD28's cytoplasmic tail primarily interacts with Grb2's SH2 domain, while the SH3 domain of Grb2 simultaneously engages a diproline motif in the C-terminal region of CD28. This dual binding mechanism enhances the stability of the CD28-Grb2 interaction, facilitating downstream signaling events that are crucial for T cell activation and cytokine production (Okkenhaug and Rottapel 1998).
Where:
  phospho CD28:B7-1/B7-2 = complex of Phospho CD28 homodimer, B7-1 homodimer/ B7-2, 2 FYN,LCK
  Phospho CD28 homodimer = complex of 2 p-Y191-CD28
  p-Y191-CD28: with O4'-phospho-L-tyrosine at 191
  B7-1 homodimer/ B7-2 = any of CD80 dimer, CD86
  CD80 dimer = complex of 2 CD80
  FYN,LCK = any of Fyn, LCK
  CD28:Grb2 = complex of phospho CD28:B7-1/B7-2, GRB2-1
References, PMID: 7737275, 9694876
Follows, from another pathway: Phosphorylation of CD28 (in CD28 co-stimulation)
Leads to: step 2

2. Translocation of Vav1 to CD28
Inputs: PIP3 [plasma membrane] + VAV1 [cytosol] + CD28:Grb2 [plasma membrane]
Outputs: VAV1:PIP3:CD28:GRB2 [plasma membrane]
Vav1 protein is a cytoplasmic guanine nucleotide exchange factor (GEF) for Rho-family GTPases. CD28 co-stimulation resulted in a prolonged and sustained phosphorylation and membrane localization of Vav1 in comparison to T-cell receptor activation alone. Vav1 contains a unique arrangement of signaling motifs a calponin homology domain, an acidic domain, a DBL homology (DH) domain, a pleckstrin homology (PH) domain, a cysteine-rich domain (CR), and a SH2 domain flanked by two proline-binding SH3 domains. Vav-1 may be recruited to the membrane through its PH domain by binding PI(3,4,5)P3 produced by CD28-bound PI3K and also by binding to CD28:Grb2 complexes by the dimerized SH3 domains in both the molecules (Hehner et al. ).
Where:
  PIP3 = 1-phosphatidyl-1D-myo-inositol 3,4,5-trisphosphate(7-)
  VAV1:PIP3:CD28:GRB2 = complex of PIP3, VAV1, CD28:Grb2
References, PMID: 10849438, 15886116, 18295596
Follows, from another pathway: CD28 bound PI3K phosphorylates PIP2 to PIP3 (in CD28 dependent PI3K/Akt signaling)
Leads to: step 3

3. Activation of Vav1
Inputs: VAV1:PIP3:CD28:GRB2 [plasma membrane] + 3 ATP [cytosol]
Outputs: p-Y142,160,174-VAV1:PIP3:CD28:GRB2 [plasma membrane] + 3 ADP [cytosol]
Enzyme or catalyst: Fyn [cytosol], protein tyrosine kinase activity (EC 2.7.10.2)
Vav1 exists in an auto-inhibitory state folded in such a way as to inhibit the GEF activity of its DH domain. This folding is mediated through binding of tyrosines in the acidic domain to the DH domain and through binding of the CH domain to the C1 region. Activation of Vav may involve at least three different events to relieve this auto-inhibition. Phosphorylation of the tyrosines causes them to be displaced from the DH domain, binding of a ligand to the CH domain may cause it to release the C1 domain and PIP3 may bind to the PH domain, altering its conformation. Vav1 is phosphorylated on at least three tyrosines (Y142, Y160 and Y174) in the acidic domain, and this phosphorylation results in an increase in GEF activity. Fyn tyrosine kinase phosphorylates Vav1 after CD28 ligation.
Where:
  p-Y142,160,174-VAV1:PIP3:CD28:GRB2 = complex of PIP3, Phosphorylated Vav1, CD28:Grb2
  Phosphorylated Vav1: with O4'-phospho-L-tyrosine at 142, O4'-phospho-L-tyrosine at 160, O4'-phospho-L-tyrosine at 174
References, PMID: 10849438, 15886116, 12670394, 9822663
Leads to: step 5, step 4

4. Activation of Rac1 by pVav1
Inputs: GTP [cytosol] + RAC1:GDP [cytosol]
Outputs: RAC1:GTP [plasma membrane] + GDP [cytosol]
Enzyme or catalyst: p-Y142,160,174-VAV1:PIP3:CD28:GRB2 [plasma membrane], guanyl-nucleotide exchange factor activity (active unit: Phosphorylated Vav1)
Upon activation by PIP3 binding and phosphorylation by Fyn kinase, Vav1 acts as a guanine nucleotide exchange factor (GEF) for Rac. Vav1 specifically catalyzes the exchange of GDP for GTP on Rac, leading to its activation. This process is crucial for downstream signaling events that regulate cell movement, cytoskeletal rearrangements, and immune cell function (Crespo et al. 1997).
Where:
  RAC1:GDP = complex of GDP, RAC1
  RAC1:GTP = complex of GTP, RAC1
References, PMID: 8990121, 9438848
Leads to: step 6
Leads on, in another pathway, to: RAC1 and CDC42 activate PAK2 (in RHO GTPases activate PAKs); RAC1 and CDC42 activate PAK3 (in RHO GTPases activate PAKs)

5. Activation of Cdc42 by pVav1
Inputs: CDC42:GDP [cytosol] + GTP [cytosol]
Outputs: CDC42-GTP [plasma membrane] + GDP [cytosol]
Enzyme or catalyst: p-Y142,160,174-VAV1:PIP3:CD28:GRB2 [plasma membrane], guanyl-nucleotide exchange factor activity (active unit: Phosphorylated Vav1)
Vav1 functions as a guanine nucleotide exchange factor (GEF) for Cdc42, facilitating its activation. Once activated, Cdc42 transmits its signals downstream to the PAK1 kinase, which plays a key role in regulating cytoskeletal dynamics and cell signaling. This Vav1-Cdc42-PAK1 signaling axis is crucial for processes like cell movement and immune responses (Tybulewicz 2005).
Where:
  CDC42:GDP = complex of CDC42, GDP
  CDC42-GTP = complex of GTP, CDC42
References, PMID: 15886116, 9032261
Leads to: step 6
Leads on, in another pathway, to: RAC1 and CDC42 activate PAK2 (in RHO GTPases activate PAKs); RAC1 and CDC42 activate PAK3 (in RHO GTPases activate PAKs)

6. Activation of PAKs by RAC1 and CDC42
Inputs: Active RAC1/CDC42 [plasma membrane] + PAK1,2,3 dimer [cytosol]
Outputs: PAK1,2,3 [cytosol] + PAK bound to Rac1 and Cdc42 [plasma membrane]
Inactive p21-associated kinases (PAKs), PAK1, PAK2 and PAK3, form homodimers that are autoinhibited through in trans interaction between the inhibitory N-terminus of one PAK molecule and the catalytic domain of the other PAK molecule. All PAK isoforms are direct effectors of RAC1 and CDC42 GTPases. RAC1 and CDC42 bind to a highly conserved motif in the amino terminus of PAK known as p21-binding domain (PBD) or Cdc42/Rac interactive binding (CRIB) domain. This binding induces a conformational change that disrupts PAK homodimers and relieves autoinhibition of the catalytic carboxyl terminal domain, thereby inducing autophosphorylation at several sites and enabling the phosphorylation of exogenous substrates (Manser et al. 1994, Manser et al. 1995, Zhang et al. 1998, Lei et al. 2000, Parrini et al. 2002; reviewed by Daniels and Bokoch 1999, Szczepanowska 2009).
Where:
  Active RAC1/CDC42 = any of CDC42-GTP, RAC1:GTP
  PAK1,2,3 dimer = any of PAK1 dimer, PAK2 dimer, PAK3 dimer
  PAK1 dimer = complex of 2 PAK1
  PAK2 dimer = complex of 2 PAK2
  PAK3 dimer = complex of 2 PAK3
  PAK1,2,3 = any of PAK1, PAK2, PAK3
  PAK bound to Rac1 and Cdc42 = complex of Active RAC1/CDC42, PAK1,2,3
References, PMID: 19513348, 8107774, 11804587, 10470034, 7559638, 10975528, 9535855
Follows, from another pathway: Activation of Cdc42 (in DCC mediated attractive signaling); Activation of Rac1 (in DCC mediated attractive signaling); Activation of RAC1 by the PXN:CRK complex (in PTK6 Regulates RHO GTPases, RAS GTPase and MAP kinases)

Members (12): CD28, CD80, CD86, CDC42, FYN, GRB2, LCK, PAK1, PAK2, PAK3, RAC1, VAV1